Organism: Mus musculus
Source: PhosphoSitePlus kinase-substrate dataset
Notation: residue and position, then seven residues on each side, with modifiable residues in lower case

Substrates (1):
- Wwtr1 (WW domain containing transcription regulator 1): S309 sREQSTDsGLGLGCy (in vivo and in vitro, human kinase)

Kinase: Nek1 (NIMA (never in mitosis gene a)-related expressed kinase 1)
